Cytokine/chemokine driven JAK-STAT pathway in transgenic spleen
RNA-Seq analysis of differentially expressed genes relevant to innate and adaptive immunity in cecropin P1 transgenic rainbow trout (Oncorhynchus mykiss). Yueh-Chiang Han, et al. BMC Genomics. 2018;19:760. PMC6195682, Fig. 4

Pathway analysis of cytokine/chemokine driven JAK-STAT pathway in transgenic spleen. The RPKM ratio of DEGs from spleen was sprayed to custom-made cytokine and chemokine mediated JAK-STAT pathway. The red and green heat-map denotes the up- or down-regulation respectively, and the numbers indicate folds change of each DEG. Eclipses refer to regular gene; dash rectangular boxes stand for kinases; diamonds indicate to transcription factors; single bundle refer to set AND set; double bundle refer to AND including sets plus subset. The pathway was customized by combination of KO04060 (cytokine-cytokine receptor interaction), KO04062 (chemokine signaling pathway) and KO04630 (JAK-STAT signaling pathway) from KEGG database. The down-stream STATs target genes were inquired from corresponding GO database as well as research conducted by Sakamoto et al. []

Automatic matches of the figure's words to Homo sapiens gene names (unchecked): PIM1, OSMR, GHR, BMF, FOS, LIFR, CD14, CSF3R, DDB2, IRF7, MX1, AKT1, C1S, SRC, C2, CTSS, CXCL10, GBP1, GCH1, GBP2, HLA-E, IL7, CCR3, BCL6, LYN, PSMB9, TAP2, CCL3, CCL7, CCR2, PVR, IDO1, IL4R, TGFB2, GRK4, C4A, IL6ST, IRF9, CCL2
